Proposed pathway through which C
Candida albicans Enhances Protease Activity and Activates MyD88‐Dependent IL‐1β Production in Human Keratinocytes. Jingyi Wang, et al. Mycoses. 2025 Nov 26;68(11). PMC12650128, F6

Proposed pathway through which C. albicans colonization leads to epidermal barrier disruption and proteolytic activation. During C. albicans colonization, fungal Sap4–6 expression enhances KC proteolytic activity, which is further amplified through host MMP‐9 activation. This synergistic cascade disrupts skin homeostasis, exemplified by MyD88‐dependent IL‐1β release, greater MMP‐9 induction, and ultimately impaired barrier function. Together, these findings illustrate how aberrant C. albicans colonisation may promote AD‐like in vitro pathology
